eomesa (ZFIN:ZDB-GENE-001228-1)
GO-CAM causal activity model. Organism: Danio rerio.

Annotated activities:
- eomesa has DNA binding [PMID 16198294]
- eomesa has DNA-binding transcription factor activity, RNA polymerase II-specific [PMID 16198294]
- eomesa acts causally upstream of or within invagination involved in gastrulation with mouth forming second [PMID 22142964]
- eomesa acts causally upstream of or within regulation of DNA-templated transcription [PMID 15765511]
- eomesa acts causally upstream of or within endodermal cell fate specification [PMID 22142964]
- eomesa acts causally upstream of or within mesendoderm development [PMID 21637786]
- eomesa acts causally upstream of or within endoderm formation [PMID 16198294]
- eomesa acts causally upstream of or within cell migration involved in gastrulation [PMID 15765511]
- eomesa acts causally upstream of or within determination of dorsal identity [PMID 14530296]
- eomesa has protein binding [PMID 16198294]
Other statements:
- eomesa (located in cytoplasm) [PMID 14530296]
- eomesa (located in nucleus) [PMID 14530296]